Reaction: rifamycin SV (MNXM1363979) = Rifamycin S (MNXM727863)
Not balanced or not checked.

The same reaction in each source database:
- KEGG: Rifamycin <=> Rifamycin S
- ModelSEED: Rifamycin = 3 H+ + Rifamycin S

Names: R06999

Source identifiers: KEGG R06999, ModelSEED rxn04806
MetaNetX MNXR149734
